Operon: yajR
Organism: Escherichia coli K-12 MG1655
Source: RegulonDB 14.5
Location: 445302-446666, reverse strand
Promoter sequences: the transcription start is the capital letter

Genes in order:
1. yajR (b0427): putative transport protein YajR

Transcription units:
- yajR, from promoter yajRp, start -21 from yajR, sequence aaatatttactaaaaaatccgcatgtttaccccattcgtttgccgctttacactagtcgcGaatttaaaacagaggtggta. Weak evidence.
